Relations of Homo sapiens RNU6-8 in Comparative Toxicogenomics Database, through Pathway Commons

RNU6-8 is affected by benzo[a]pyrene [PMID 32234424].